A compound

Properties:
* Formula: C16H24O4
* Exact mass: 280.1675
* Mol weight: 280.36

Reactions:
* 1-(3,4-Dihydroxyphenyl)-1-decene-3,5-dione <=> this compound (R08799)
* 5-Hydroxy-1-(4-hydroxyphenyl)-3-decanone <=> this compound (R08802)
* this compound + S-Adenosyl-L-methionine <=> [6]-Gingerol + S-Adenosyl-L-homocysteine (R08804, EC 2.1.1.-)

Pathways:
* Stilbenoid, diarylheptanoid and gingerol biosynthesis (map00945)
* Biosynthesis of secondary metabolites (map01110)

Classification:
* Lipids > PK  Polyketides > PK15 Phenolic lipids > PK1502 Alkyl catechols and derivatives

Name of this compound: 1-(3,4-Dihydroxyphenyl)-5-hydroxy-3-decanone
KEGG compound C17748

Cross-references:
* PubChem: 96024075
* ChEBI: 81313
* J-GLOBAL: J431.374G
